DCK (Homo sapiens): relations recorded in Comparative Toxicogenomics Database
This database curates links between chemicals and genes. Its gene-to-gene pairs are inferred by rule, often only because both genes are linked to the same chemical, so the cited papers may not show a direct effect.

DCK catalyses a step that follows the step catalysed by SLC22A1 [PMID 17530837, 19141712]; SLC22A2 [PMID 17530837, 19141712]; SLC22A3 [PMID 17530837, 19141712].
DCK controls consumption of dCTP [PMID 9586059]; emtricitabine [PMID 17530837]; lamivudine [PMID 17530837].
DCK has its expression controlled by NOG [PMID 27188386]; TP53 [PMID 15016801].
DCK has its state changed by AQP7 [PMID 11972053, 32406909]; AQP9 [PMID 11972053, 19341753, 32406909]; AS3MT [PMID 28537708, 32406909]; CTSL [PMID 23968587, 32406909]; GSTO1 [PMID 16930657, 32406909]; PNP [PMID 12928150, 19248796, 32406909]; SLCO1B1 [PMID 16479312, 32406909].
DCK is affected by 2'-deoxycytidine; 5-fluorouracil; FR900359 [PMID 37730182]; N(alpha)-methyl-L-tryptophan [PMID 31054353]; Resveratrol [PMID 19167446]; Tanshinone I [PMID 15849732]; Zinc deficiency [PMID 22171008]; acrolein [PMID 32699268]; aflatoxin B1 [PMID 20106945]; aflatoxin M1 [PMID 30928695]; all-trans-retinoic acid [PMID 17218384, 33167477]; alpha-pinene [PMID 32699268]; arsenite(3-) [PMID 32406909]; azathioprine [PMID 22623647]; benzo[a]pyrene [PMID 20064835, 21715664, 32234424]; bisphenol A [PMID 29275510, 33376534]; caffeine [PMID 35688186]; cisplatin [PMID 27594783, 30871063]; copper(II) sulfate [PMID 19549813]; coumestrol [PMID 19167446]; cyclosporin A [PMID 20106945, 21632981, 25562108]; cytarabine; dicrotophos [PMID 28302478]; dorsomorphin [PMID 27188386]; doxorubicin [PMID 29803840].
DCK is affected by emtricitabine; fenpyroximate [PMID 33512557]; ivermectin [PMID 32959892]; methyl methanesulfonate [PMID 23649840]; ozone [PMID 32699268]; perfluorononanoic acid [PMID 32588087]; quercetin [PMID 21632981]; rotenone [PMID 33512557]; silicon dioxide [PMID 25895662]; sodium arsenite [PMID 28595984]; trichostatin A [PMID 26272509, 27188386]; tris(2-butoxyethyl) phosphate [PMID 29024780]; valproic acid [PMID 23179753]; volatile organic compound [PMID 32699268].
DCK is in a complex with G3BP1.